Pathway figure: RIP2/NFKB/PD-L1 signaling pathway is involved in temozolomide resistance by inducing autophagy in glioblastoma cells
Paper: RIP2/NF-κB/PD-L1 signaling pathway is involved in temozolomide resistance by inducing autophagy in glioblastoma cells. Xiaomeng Liu, et al. Transl Oncol. 2025 Aug;58(NA). PMC12148731, F8
Text mining of the figure suggests these Homo sapiens genes: NFKB1, CD274, RIPK2, ARHGEF28, PRKAA1, PRKAA2, PRKAB1, PRKAB2, PRKAG1, PRKAG2, PRKAG3

Caption: Schematic representation of the RIP2/NF-κB/PD-L1 signaling pathway inducing autophagy in GBM cells through AMPK, which ultimately increases TMZ resistance
